Liraglutide
Homo sapiens, Comparative Toxicogenomics Database, MeSH D000069450

Liraglutide results in increased expression of mRNA:
- ADAM33, CDH1, ESR1 (PMID 34534549)

Liraglutide results in increased expression of protein:
- ADAM33, CDH1, ESR1 (PMID 34534549)

Liraglutide results in decreased methylation of promoter:
- ADAM33, CDH1 (PMID 34534549)

Liraglutide results in increased activity of protein:
- GLP1R (PMID 35985417)

Interactions in context:
- Liraglutide inhibits the reaction [Hydrogen Peroxide results in decreased phosphorylation of AKT1 protein] (PMID 31173752)
- Wortmannin inhibits the reaction [Liraglutide inhibits the reaction [Hydrogen Peroxide results in decreased phosphorylation of AKT1 protein]] (PMID 31173752)
- Liraglutide inhibits the reaction [Hydrogen Peroxide results in increased expression of BAX protein] (PMID 31173752)
- Wortmannin inhibits the reaction [Liraglutide inhibits the reaction [Hydrogen Peroxide results in increased expression of BAX protein]] (PMID 31173752)
- Liraglutide inhibits the reaction [Hydrogen Peroxide results in decreased expression of BCL2 protein] (PMID 31173752)
- Wortmannin inhibits the reaction [Liraglutide inhibits the reaction [Hydrogen Peroxide results in decreased expression of BCL2 protein]] (PMID 31173752)
- Liraglutide inhibits the reaction [Hydrogen Peroxide results in increased cleavage of CASP3 protein] (PMID 31173752)
- Wortmannin inhibits the reaction [Liraglutide inhibits the reaction [Hydrogen Peroxide results in increased cleavage of CASP3 protein]] (PMID 31173752)
- Liraglutide inhibits the reaction [Pyruvaldehyde results in increased expression of CYBA mRNA] (PMID 35985417)
- Liraglutide inhibits the reaction [Pyruvaldehyde results in increased expression of CYBB mRNA] (PMID 35985417)
- Liraglutide binds to and results in increased activity of GLP1R protein (PMID 23471186)
- Liraglutide inhibits the reaction [Hydrogen Peroxide results in decreased phosphorylation of GSK3B protein] (PMID 31173752)
- Wortmannin inhibits the reaction [Liraglutide inhibits the reaction [Hydrogen Peroxide results in decreased phosphorylation of GSK3B protein]] (PMID 31173752)
- Liraglutide inhibits the reaction [Hydrogen Peroxide results in increased phosphorylation of MAPT protein] (PMID 31173752)
- Wortmannin inhibits the reaction [Liraglutide inhibits the reaction [Hydrogen Peroxide results in increased phosphorylation of MAPT protein]] (PMID 31173752)
- Liraglutide inhibits the reaction [Pyruvaldehyde results in increased expression of XDH mRNA] (PMID 35985417)

Effects on cell and tissue processes:
- Liraglutide inhibits the reaction [Hydrogen Peroxide results in increased apoptotic process], in Neurons, Cell Line, Tumor (PMID 31173752)
- Wortmannin inhibits the reaction [Liraglutide inhibits the reaction [Hydrogen Peroxide results in increased apoptotic process]], in Neurons, Cell Line, Tumor (PMID 31173752)
- Liraglutide inhibits the reaction [Hydrogen Peroxide results in decreased cellular metabolic process], in Neurons, Cell Line, Tumor (PMID 31173752)
- Liraglutide inhibits the reaction [Pyruvaldehyde affects cellular metabolic process], in Neural Stem Cells, Cell Line, Tumor (PMID 35985417)
- Liraglutide inhibits the reaction [[Pyruvaldehyde affects cellular metabolic process] which results in decreased abundance of Alanine], in Neural Stem Cells, Cell Line, Tumor (PMID 35985417)
- Liraglutide inhibits the reaction [[Pyruvaldehyde affects cellular metabolic process] which results in decreased abundance of Aspartic Acid], in Neural Stem Cells, Cell Line, Tumor (PMID 35985417)
- Liraglutide inhibits the reaction [[Pyruvaldehyde affects cellular metabolic process] which results in decreased abundance of Creatine], in Neural Stem Cells, Cell Line, Tumor (PMID 35985417)
- Liraglutide inhibits the reaction [[Pyruvaldehyde affects cellular metabolic process] which results in decreased abundance of fumaric acid], in Neural Stem Cells, Cell Line, Tumor (PMID 35985417)
- Liraglutide inhibits the reaction [[Pyruvaldehyde affects cellular metabolic process] which results in decreased abundance of Glutamic Acid], in Neural Stem Cells, Cell Line, Tumor (PMID 35985417)
- Liraglutide inhibits the reaction [[Pyruvaldehyde affects cellular metabolic process] which results in decreased abundance of Glycine], in Neural Stem Cells, Cell Line, Tumor (PMID 35985417)
- Liraglutide inhibits the reaction [[Pyruvaldehyde affects cellular metabolic process] which results in decreased abundance of NAD], in Neural Stem Cells, Cell Line, Tumor (PMID 35985417)
- Liraglutide inhibits the reaction [[Pyruvaldehyde affects cellular metabolic process] which results in decreased abundance of Phenylalanine], in Neural Stem Cells, Cell Line, Tumor (PMID 35985417)
- Liraglutide inhibits the reaction [[Pyruvaldehyde affects cellular metabolic process] which results in decreased abundance of Proline], in Neural Stem Cells, Cell Line, Tumor (PMID 35985417)
- Liraglutide inhibits the reaction [[Pyruvaldehyde affects cellular metabolic process] which results in decreased abundance of Putrescine], in Neural Stem Cells, Cell Line, Tumor (PMID 35985417)
- Liraglutide inhibits the reaction [[Pyruvaldehyde affects cellular metabolic process] which results in decreased abundance of Threonine], in Neural Stem Cells, Cell Line, Tumor (PMID 35985417)
- Liraglutide inhibits the reaction [[Pyruvaldehyde affects cellular metabolic process] which results in increased abundance of Glucose], in Neural Stem Cells, Cell Line, Tumor (PMID 35985417)
- Liraglutide promotes the reaction [Pyruvaldehyde affects cellular metabolic process], in Neural Stem Cells, Cell Line, Tumor (PMID 35985417)
- Liraglutide promotes the reaction [[Pyruvaldehyde affects cellular metabolic process] which results in increased abundance of Glycerylphosphorylcholine], in Neural Stem Cells, Cell Line, Tumor (PMID 35985417)
- Liraglutide promotes the reaction [[Pyruvaldehyde affects cellular metabolic process] which results in increased abundance of Phosphorylcholine], in Neural Stem Cells, Cell Line, Tumor (PMID 35985417)
- Liraglutide results in decreased cellular metabolic process, in Hep G2 Cells (PMID 31362085)
- Liraglutide results in decreased cellular metabolic process, in MCF-7 Cells (PMID 34534549)
- Liraglutide results in decreased cellular metabolic process, in Breast, Cell Line, Tumor (PMID 34534549)
- [Liraglutide results in increased susceptibility to Methotrexate] which results in decreased cellular metabolic process, in Hep G2 Cells (PMID 31362085)
- [Pyruvaldehyde co-treated with Liraglutide] affects cellular metabolic process, in Neural Stem Cells, Cell Line, Tumor (PMID 35985417)
- [[Pyruvaldehyde co-treated with Liraglutide] affects cellular metabolic process] which results in decreased abundance of Ethanolamine, in Neural Stem Cells, Cell Line, Tumor (PMID 35985417)
- [[Pyruvaldehyde co-treated with Liraglutide] affects cellular metabolic process] which results in increased abundance of Adenine Nucleotides, in Neural Stem Cells, Cell Line, Tumor (PMID 35985417)
- [[Pyruvaldehyde co-treated with Liraglutide] affects cellular metabolic process] which results in increased abundance of Glutamine, in Neural Stem Cells, Cell Line, Tumor (PMID 35985417)
- [[Pyruvaldehyde co-treated with Liraglutide] affects cellular metabolic process] which results in increased abundance of Serine, in Neural Stem Cells, Cell Line, Tumor (PMID 35985417)
- [[Pyruvaldehyde co-treated with Liraglutide] affects cellular metabolic process] which results in increased abundance of Taurine, in Neural Stem Cells, Cell Line, Tumor (PMID 35985417)
- Wortmannin inhibits the reaction [Liraglutide inhibits the reaction [Hydrogen Peroxide results in decreased cellular metabolic process]], in Neurons, Cell Line, Tumor (PMID 31173752)
- Liraglutide results in decreased DNA methylation, in MCF-7 Cells (PMID 34534549)
- Liraglutide results in decreased DNA methylation, in Breast, Cell Line, Tumor (PMID 34534549)
- Liraglutide results in decreased DNA-methyltransferase activity, in MCF-7 Cells (PMID 34534549)
- Liraglutide results in decreased DNA-methyltransferase activity, in Breast, Cell Line, Tumor (PMID 34534549)
- Liraglutide inhibits the reaction [Hydrogen Peroxide results in increased lipid catabolic process], in Neurons, Cell Line, Tumor (PMID 31173752)
- Wortmannin inhibits the reaction [Liraglutide inhibits the reaction [Hydrogen Peroxide results in increased lipid catabolic process]], in Neurons, Cell Line, Tumor (PMID 31173752)
- Liraglutide inhibits the reaction [Pyruvaldehyde results in increased lipid oxidation], in Neural Stem Cells, Cell Line, Tumor (PMID 35985417)
- Liraglutide inhibits the reaction [[Pyruvaldehyde results in increased lipid oxidation] which results in increased abundance of Malondialdehyde], in Neural Stem Cells, Cell Line, Tumor (PMID 35985417)
- Liraglutide inhibits the reaction [Pyruvaldehyde results in increased negative regulation of cell population proliferation], in Neural Stem Cells, Cell Line, Tumor (PMID 35985417)
- Liraglutide inhibits the reaction [Pyruvaldehyde results in increased negative regulation of superoxide dismutase activity], in Neural Stem Cells, Cell Line, Tumor (PMID 35985417)
- Liraglutide inhibits the reaction [Pyruvaldehyde results in increased positive regulation of apoptotic process], in Neural Stem Cells, Cell Line, Tumor (PMID 35985417)
- Liraglutide inhibits the reaction [Pyruvaldehyde results in increased positive regulation of reactive oxygen species biosynthetic process], in Neural Stem Cells, Cell Line, Tumor, Cell Body (PMID 35985417)
- Liraglutide inhibits the reaction [Pyruvaldehyde results in increased positive regulation of reactive oxygen species biosynthetic process], in Neural Stem Cells, Cell Line, Tumor, Mitochondria (PMID 35985417)
- Liraglutide results in decreased wound healing, spreading of cells, in Breast, Cell Line, Tumor (PMID 34534549)
